Reactions and enzymes of one metabolic pathway
- glutamate decarboxylase (EC 4.1.1.15) [Homo sapiens GAD1, GAD2; Mus musculus Gad1, Gad2; Saccharomyces cerevisiae S288C GAD1; Escherichia coli K-12 gadA, gadB; Arabidopsis thaliana GAD1, GAD2, GAD3, GAD4, GAD5]; sulfinoalanine decarboxylase (EC 4.1.1.29) [Homo sapiens CSAD, GADL1; Mus musculus Csad, Gadl1]: 3-sulfino-L-alanine = hypotaurine + CO2
   note: natural substrates
   ids: KEGG R02466; MetaCyc SULFINOALANINE-DECARBOXYLASE-RXN; SABIO-RK 2399; BRENDA BR288
- no enzyme assigned; spontaneous reaction (EC 0.0.0.0): 3-Sulfino-L-alanine + H2O + NAD+ = L-cysteate + NADH + H+
   note: cysteinesulfinic acid dehydrogenase; natural substrates
   ids: KEGG R02434; MetaCyc RXN-18356; BRENDA BR53394
- cysteine lyase (EC 4.4.1.10): L-cysteine + sulfite = L-cysteate + hydrogen sulfide
   note: natural substrates
   ids: KEGG R00901; MetaCyc CYSTEINE-LYASE-RXN; BRENDA BR3436
- no enzyme assigned; cysteine dioxygenase (EC 1.13.11.20) [Homo sapiens CDO1; Mus musculus Cdo1; Arabidopsis thaliana PCO1, PCO2, PCO3, PCO4, PCO5; Bacillus subtilis subsp. subtilis str. 168 cdoA]; L-cysteinyl-L-histidinylsulfoxide synthase (EC 1.14.99.52): L-cysteine + O2 = 3-sulfinoalanine
   note: natural substrates
   ids: KEGG R00893; MetaCyc CYSTEINE-DIOXYGENASE-RXN; SABIO-RK 1216,14729; BRENDA BR40484
- cysteamine dioxygenase (EC 1.13.11.19) [Homo sapiens ADO; Mus musculus Ado]: 2-aminoethanethiol + O2 = hypotaurine
   note: natural substrates
   ids: KEGG R02467; MetaCyc CYSTEAMINE-DIOXYGENASE-RXN; BRENDA BR37129
- phosphate butyryltransferase (EC 2.3.1.19) [Bacillus subtilis subsp. subtilis str. 168 yqiS]; phosphate propanoyltransferase (EC 2.3.1.222); phosphate acetyltransferase (EC 2.3.1.8) [Escherichia coli K-12 eutD, pta; Bacillus subtilis subsp. subtilis str. 168 pta]: acetyl-CoA + phosphate = CoA + acetyl phosphate
   note: natural substrates
   ids: KEGG R00230; MetaCyc PHOSACETYLTRANS-RXN; SABIO-RK 72; BRENDA BR44082
- acetate kinase (EC 2.7.2.1) [Escherichia coli K-12 ackA, eutP, eutQ; Bacillus subtilis subsp. subtilis str. 168 ackA]; propionate kinase (EC 2.7.2.15) [Escherichia coli K-12 tdcD]; carbamate kinase (EC 2.7.2.2) [Escherichia coli K-12 allK]; phosphoribosylglycinamide formyltransferase 1 (EC 2.1.2.2) [Homo sapiens GART; Mus musculus Gart; Saccharomyces cerevisiae S288C ADE8; Escherichia coli K-12 purN; Arabidopsis thaliana PUR3; Bacillus subtilis subsp. subtilis str. 168 purN]: ATP + acetate = ADP + acetyl phosphate
   note: natural substrates
   ids: KEGG R00315; MetaCyc ACETATEKIN-RXN; SABIO-RK 71; BRENDA BR47820
- taurocyamine kinase (EC 2.7.3.4); lombricine kinase (EC 2.7.3.5); hypotaurocyamine kinase (EC 2.7.3.6); opheline kinase (EC 2.7.3.7): ATP + taurocyamine = ADP + N-phosphotaurocyamine
   note: natural substrates
   ids: KEGG R03785; MetaCyc TAUROCYAMINE-KINASE-RXN; BRENDA BR47835
- sulfoacetaldehyde reductase (NADPH) (EC 1.1.1.313); sulfoacetaldehyde reductase (NADH) (EC 1.1.1.433): isethionate + NADP+ = 2-sulfoacetaldehyde + NADPH + H+
   note: natural substrates
   ids: KEGG R02600; MetaCyc RXN-12148; BRENDA BR49436
- bile acid-CoA:amino acid N-acyltransferase (EC 2.3.1.65) [Homo sapiens BAAT; Mus musculus Baat]: choloyl-CoA + taurine = CoA + taurocholate
   note: natural substrates
   ids: KEGG R03720; MetaCyc RXN-9800; SABIO-RK 3481; BRENDA BS321166
- glycine amidinotransferase (EC 2.1.4.1) [Homo sapiens GATM; Mus musculus Gatm]: arginine + taurine = 2-guanidinoethanesulfonic acid + ornithine
   note: natural substrates
   ids: KEGG R01686; BRENDA BS320137
-  (EC 1.4.2): Taurine + H2O + 2 Ferricytochrome c <=> Sulfoacetaldehyde + Ammonia + 2 Ferrocytochrome c + 2 H+
   note: EC1.4.99.2: probably EC1.4.2.-, TauXY; natural substrates, protein
   ids: KEGG R01685
-  (EC 1.1.2): 2-Hydroxyethanesulfonate + 2 Ferricytochrome c <=> Sulfoacetaldehyde + 2 Ferrocytochrome c + 2 H+
   note: natural substrates, protein
   ids: KEGG R06981
- gamma-glutamyltransferase (EC 2.3.2.2) [Homo sapiens GGT1, GGT3P, GGT5, GGT6, GGT7; Mus musculus Ggt1, Ggt5, Ggt6, Ggt7; Saccharomyces cerevisiae S288C ECM38; Escherichia coli K-12 ggt; Arabidopsis thaliana GGT1, GGT2, GGT3; Bacillus subtilis subsp. subtilis str. 168 ggt, ywrD]: (5-L-Glutamyl)-peptide + Taurine <=> Peptide + 5-L-Glutamyl-taurine
   note: natural substrates, generic
   ids: KEGG R01687
- L-cysteate decarboxylase (EC 4.1.1.122); glutamate decarboxylase (EC 4.1.1.15) [Homo sapiens GAD1, GAD2; Mus musculus Gad1, Gad2; Saccharomyces cerevisiae S288C GAD1; Escherichia coli K-12 gadA, gadB; Arabidopsis thaliana GAD1, GAD2, GAD3, GAD4, GAD5]; sulfinoalanine decarboxylase (EC 4.1.1.29) [Homo sapiens CSAD, GADL1; Mus musculus Csad, Gadl1]: L-cysteate = taurine + CO2
   note: natural substrates
   ids: KEGG R01682; MetaCyc CYSTAUR-RXN; BRENDA BR53477
- sulfoacetaldehyde acetyltransferase (EC 2.3.3.15): acetyl phosphate + sulfite = 2-sulfoacetaldehyde + phosphate
   note: Xsc, gb:AF305552; natural substrates
   ids: KEGG R05651; MetaCyc RXN-2364; BRENDA BR47451
- sulfoacetaldehyde dehydrogenase (EC 1.2.1.73): 2-sulfoacetaldehyde + H2O + NAD+ = sulfoacetate + NADH + 2 H+
   note: natural substrates
   ids: KEGG R06980; MetaCyc RXN-9592; BRENDA BR48921
- taurine dioxygenase (EC 1.14.11.17) [Escherichia coli K-12 tauD]: taurine + 2-oxoglutarate + O2 = sulfite + aminoacetaldehyde + succinate + CO2
   note: natural substrates
   ids: KEGG R05320; MetaCyc RXN0-299; SABIO-RK 4928; BRENDA BR29133
- taurine-2-oxoglutarate transaminase (EC 2.6.1.55): taurine + 2-oxoglutarate = 2-sulfoacetaldehyde + L-glutamate
   note: natural substrates
   ids: KEGG R01684; MetaCyc RXN-2301; BRENDA BR47391
- beta-alanine-pyruvate transaminase (EC 2.6.1.18) [Homo sapiens AGXT2; Mus musculus Agxt2]; taurine-pyruvate aminotransferase (EC 2.6.1.77): taurine + pyruvate = L-alanine + 2-sulfoacetaldehyde
   note: Tpa, gb:AF269146; natural substrates
   ids: KEGG R05652; MetaCyc TAURINE-AMINOTRANSFERASE-RXN; SABIO-RK 5249; BRENDA BR47710
- alanine dehydrogenase (EC 1.4.1.1) [Bacillus subtilis subsp. subtilis str. 168 ald]; glutamate synthase (NADH) (EC 1.4.1.14) [Saccharomyces cerevisiae S288C GLT1; Arabidopsis thaliana GLT1]; glutamate dehydrogenase (EC 1.4.1.2) [Saccharomyces cerevisiae S288C GDH2; Bacillus subtilis subsp. subtilis str. 168 rocG, gudB]; aspartate dehydrogenase (EC 1.4.1.21); secondary-alkyl amine dehydrogenase [NAD(P)+] (EC 1.4.1.28); glutamate dehydrogenase [NAD(P)+] (EC 1.4.1.3) [Homo sapiens GLUD1, GLUD2; Mus musculus Glud1; Arabidopsis thaliana GDH1, GDH2, GSH3]; glutamate dehydrogenase (NADP+) (EC 1.4.1.4) [Saccharomyces cerevisiae S288C GDH1, GDH3; Escherichia coli K-12 gdhA]; L-amino-acid dehydrogenase (EC 1.4.1.5): L-glutamate + H2O + NAD+ = 2-oxoglutarate + NH3 + NADH + H+
   note: NADPH (ec 1.4.1.3 and 1.4.1.4, see R00248); natural substrates
   ids: KEGG R00243; MetaCyc GLUTAMATE-DEHYDROGENASE-NADP+-RXN_WOP,GLUTAMATE-DEHYDROGENASE-RXN; SABIO-RK 755; BRENDA BR36868
- alanine dehydrogenase (EC 1.4.1.1) [Bacillus subtilis subsp. subtilis str. 168 ald]; aspartate dehydrogenase (EC 1.4.1.21); valine dehydrogenase (NAD+) (EC 1.4.1.23); secondary-alkyl amine dehydrogenase [NAD(P)+] (EC 1.4.1.28); glutamate dehydrogenase [NAD(P)+] (EC 1.4.1.3) [Homo sapiens GLUD1, GLUD2; Mus musculus Glud1; Arabidopsis thaliana GDH1, GDH2, GSH3]; valine dehydrogenase (NADP+) (EC 1.4.1.8); leucine dehydrogenase (EC 1.4.1.9) [Bacillus subtilis subsp. subtilis str. 168 yqiT]: L-alanine + H2O + NAD+ = pyruvate + NH3 + NADH + H+
   note: natural substrates
   ids: KEGG R00396; MetaCyc ALANINE-DEHYDROGENASE-RXN; SABIO-RK 857; BRENDA BR33794
Gene names in square brackets are Swiss-Prot proteins with that EC number.

Pathway: Taurine and hypotaurine metabolism (KEGG pathway; reactions matched in BKMS-react)